Schematic representation of pentose and D-galactose catabolism in light
Targets of light signalling in Trichoderma reesei. Doris Tisch, et al. BMC Genomics. 2013;14:657-657. PMC3831817, F7

Schematic representation of pentose and D-galactose catabolism in light. Enzymes encoded by genes, which are positively regulated in light are highlighted in yellow. An influence of BLR1, BLR2 or ENV1 is indicated by their pictograms next to the enzyme. Metabolic intermediates of the pathway, on which growth is enhanced in light (BIOLOG assay) are represented with a green shadow. From the remaining intermediates, only D-xylose was also part of the assay, but no differences in growth were observed in wild-type or mutant strains. Galactitol, L-Xylo-3-hexulose, L-arabitol, D-Xylulose were not tested.
